MNXR105639: Y+LAT2 Utilized transport

Reaction: Na(+) [side 1] + glycine [side 2] + L-glutamine [side 1] = Na(+) [side 2] + glycine [side 1] + L-glutamine [side 2]
Mass and charge balanced. Transport between compartments.
Compounds:
- Na(+) (MNXM27; chebi:29101), Na, charge 1, SMILES [Na+]
- glycine (MNXM29; chebi:57305), C2H5NO2, charge 0, SMILES [NH3+]CC(=O)[O-]
- L-glutamine (MNXM37; chebi:58359), C5H10N2O3, charge 0, SMILES NC(=O)CC[C@H]([NH3+])C(=O)[O-]

The same reaction in each source database:
- BiGG r1702 (Y+LAT2 Utilized transport): L-Glutamine [cytosol] + Sodium [cytosol] + Glycine [extracellular] = Glycine [cytosol] + L-Glutamine [extracellular] + Sodium [extracellular]
- VMH r1702: Sodium [extracellular] + L-glutamine [extracellular] + Glycine [cytosol] => Sodium [cytosol] + L-glutamine [cytosol] + Glycine [extracellular]
